Lpin1 (lipin 1)
Mus musculus, PhosphoSitePlus regulatory sites

Protein type: EC 3.1.3.4; Phosphatase, lipid
UniProt: Q91ZP3

Modified sites with a known effect (8):
- S106 phosphorylation: IPMYLATsPILSEGA | domain Lipin_N | function: intracellular localization | process: chromatin organization, altered; transcription, induced; signaling pathway regulation | note: SREBP pathway, regulates nuclear eccentricity | PMID 17105729; 21816276
- S285 phosphorylation: SRPSTPKsDSELVSK | function: molecular association, regulation; intracellular localization; phosphorylation | protein binding: 14-3-3 beta (induced) | note: stimulates phosphorylation of S287 | PMID 30617183
- S287 phosphorylation: PSTPKSDsELVSKSA | function: molecular association, regulation; intracellular localization | protein binding: 14-3-3 beta (induced) | PMID 30617183
- S472 phosphorylation: GARSANQsPQSVGGS | function: intracellular localization | process: chromatin organization, altered; transcription, induced; signaling pathway regulation | note: SREBP pathway, regulates nuclear eccentricity | PMID 21816276
- S483 phosphorylation: VGGSGIDsGVESTSD | function: molecular association, regulation | protein binding: BTRC (induced) | PMID 28049764
- S487 phosphorylation: GIDSGVEsTSDSLRD | function: molecular association, regulation | protein binding: BTRC (induced) | PMID 28049764
- K599 sumoylation: RGRNATIkEESKPEQ | function: intracellular localization | process: transcription, induced | PMID 19753306
- K629 sumoylation: LGLATRIkHESSSSD | function: intracellular localization | process: transcription, induced | PMID 19753306
